RHEA:15889: glutaminase (part 3 of 7)

Enzyme classification: EC 3.5.1.2, glutaminase; EC 3.5.1.38, glutamin-(asparagin-)ase
Equation: L-glutamine + H2O = L-glutamate + NH4(+)
Left side:
- L-glutamine [L-glutamine zwitterion]: CHEBI:58359; formula C5H10N2O3, charge 0; SMILES NC(=O)CC[C@H]([NH3+])C(=O)[O-]
- H2O [water]: CHEBI:15377; formula H2O, charge 0; SMILES O
Right side:
- L-glutamate [L-glutamate(1−)]: CHEBI:29985; formula C5H8NO4, charge -1; SMILES [NH3+][C@@H](CCC(=O)[O-])C(=O)[O-]
- NH4(+) [ammonium]: CHEBI:28938; formula H4N, charge 1; SMILES [NH4+]
Reaction SMILES (left to right): NC(=O)CC[C@H]([NH3+])C(=O)[O-].[H]O[H]>>[NH3+][C@@H](CCC(=O)[O-])C(=O)[O-].[H][N+]([H])([H])[H]
Status: approved, chemically balanced.
Gene Ontology function: GO:0004359 glutaminase activity
Cross-references: EcoCyc GLUTAMIN-RXN; MetaCyc GLUTAMIN-RXN; M-CSA M0301; Reactome R-HSA-70609.5; KEGG R00256
Comment: RHEA:15889 part of RHEA:11672 RHEA:15889 part of RHEA:11680 RHEA:15889 part of RHEA:12128 RHEA:15889 part of RHEA:12228 RHEA:15889 part of RHEA:13753 RHEA:15889 part of RHEA:14513 RHEA:15889 part of RHEA:15501 RHEA:15889 part of RHEA:17521 RHEA:15889 part of RHEA:18633 RHEA:15889 part of RHEA:21732 RHEA:15889 part of RHEA:24793 RHEA:15889 part of RHEA:26426 RHEA:15889 part of RHEA:31507 RHEA:15889 part of RHEA:57928 RHEA:15889 part of RHEA:69568

- Corynebacterium efficiens (strain DSM 44549 / YS-314 / AJ 12310 / JCM 11189 / NBRC 100395): purQ, Phosphoribosylformylglycinamidine synthase subunit PurQ (Q8FMM2; by sequence model); glsA, Glutaminase (Q8FMX4); hisH, Imidazole glycerol phosphate synthase subunit HisH (Q8FNZ6; by sequence model); gatA, Aspartyl/glutamyl-tRNA(Asn/Gln) amidotransferase subunit A (Q8FPZ0; by sequence model); carA, Carbamoyl phosphate synthase small chain (Q8FT41; by sequence model); pyrG, CTP synthase (Q8FTL2; by sequence model)
- Corynebacterium glutamicum (strain ATCC 13032 / DSM 20300 / JCM 1318 / BCRC 11384 / CCUG 27702 / LMG 3730 / NBRC 12168 / NCIMB 10025 / NRRL B-2784 / 534): hisH, Imidazole glycerol phosphate synthase subunit HisH (O69043); carA, Carbamoyl phosphate synthase small chain (P58893; by sequence model); purQ, Phosphoribosylformylglycinamidine synthase subunit PurQ (Q8NMI4; by sequence model); glsA, Glutaminase (Q8NMT3); pyrG, CTP synthase (Q8NQL7; by sequence model); gatA, Aspartyl/glutamyl-tRNA(Asn/Gln) amidotransferase subunit A (Q8NR17; by sequence model); pdxT, Pyridoxal 5'-phosphate synthase subunit PdxT (Q8NS90; by sequence model)
- Corynebacterium glutamicum (strain R): pdxT, Pyridoxal 5'-phosphate synthase subunit PdxT (A4QCC4; by sequence model); gatA, Aspartyl/glutamyl-tRNA(Asn/Gln) amidotransferase subunit A (A4QDK8; by sequence model); pyrG, CTP synthase (A4QE10; by sequence model)
- Corynebacterium jeikeium (strain K411): gatA, Aspartyl/glutamyl-tRNA(Asn/Gln) amidotransferase subunit A (Q4JUM4; by sequence model); pdxT, Pyridoxal 5'-phosphate synthase subunit PdxT (Q4JVD5; by sequence model); pyrG, CTP synthase (Q4JVX2; by sequence model); hisH, Imidazole glycerol phosphate synthase subunit HisH (Q4JW55; by sequence model); purQ, Phosphoribosylformylglycinamidine synthase subunit PurQ (Q4JXF1; by sequence model)
- Corynebacterium kroppenstedtii (strain DSM 44385 / JCM 11950 / CIP 105744 / CCUG 35717): pyrG, CTP synthase (C4LIF4; by sequence model)
- Coxiella burnetii (strain CbuG_Q212) (Coxiella burnetii (strain Q212)): gatA, Aspartyl/glutamyl-tRNA(Asn/Gln) amidotransferase subunit A (B6IZ25; by sequence model); pyrG, CTP synthase (B6J3W7; by sequence model)
- Coxiella burnetii (strain CbuK_Q154) (Coxiella burnetii (strain Q154)): gatA, Aspartyl/glutamyl-tRNA(Asn/Gln) amidotransferase subunit A (B6J4H5; by sequence model); pyrG, CTP synthase (B6J4W8; by sequence model)
- Coxiella burnetii (strain Dugway 5J108-111): gatA, Aspartyl/glutamyl-tRNA(Asn/Gln) amidotransferase subunit A (A9KBI0; by sequence model); pyrG, CTP synthase (A9KDH0; by sequence model)
- Coxiella burnetii (strain RSA 331 / Henzerling II): gatA, Aspartyl/glutamyl-tRNA(Asn/Gln) amidotransferase subunit A (A9N8Z4; by sequence model); pyrG, CTP synthase (A9N9V5; by sequence model)
- Coxiella burnetii (strain RSA 493 / Nine Mile phase I): pyrG, CTP synthase (Q83B36; by sequence model); gatA, Aspartyl/glutamyl-tRNA(Asn/Gln) amidotransferase subunit A (Q83BM9; by sequence model)
- Cricetulus griseus (Chinese hamster) (Cricetulus barabensis griseus): ASNS, Asparagine synthetase [glutamine-hydrolyzing] (P19891; physiological direction left-to-right; by similarity); CTPS1, CTP synthase 1 (P50547; physiological direction left-to-right; by similarity)
- Crocosphaera subtropica (strain ATCC 51142 / BH68) (Cyanothece sp. (strain ATCC 51142)): pyrG, CTP synthase (B1WV74; by sequence model); gatA, Aspartyl/glutamyl-tRNA(Asn/Gln) amidotransferase subunit A (B1WYP3; by sequence model)
- Cronobacter sakazakii (strain ATCC BAA-894) (Enterobacter sakazakii): glsA, Glutaminase (A7MPS3; by sequence model); pyrG, CTP synthase (A7MQY9; by sequence model)
- Culex quinquefasciatus (Southern house mosquito) (Culex pungens): GatA, Glutamyl-tRNA(Gln) amidotransferase subunit A, mitochondrial (B0WAE3; by sequence model)
- Cupriavidus metallidurans (strain ATCC 43123 / DSM 2839 / NBRC 102507 / CH34) (Ralstonia metallidurans): pyrG, CTP synthase (Q1LPI8; by sequence model); gatA, Aspartyl/glutamyl-tRNA(Asn/Gln) amidotransferase subunit A (Q1LSE1; by sequence model)
- Cupriavidus necator (strain ATCC 17699 / DSM 428 / KCTC 22496 / NCIMB 10442 / H16 / Stanier 337) (Ralstonia eutropha): pyrG, CTP synthase (Q0KCE5; by sequence model); gatA, Aspartyl/glutamyl-tRNA(Asn/Gln) amidotransferase subunit A (Q0KFF8; by sequence model)
- Cupriavidus pinatubonensis (strain JMP 134 / LMG 1197) (Cupriavidus necator (strain JMP 134)): hisH, Imidazole glycerol phosphate synthase subunit HisH (Q46WL6; by sequence model); pyrG, CTP synthase (Q473G7; by sequence model); gatA, Aspartyl/glutamyl-tRNA(Asn/Gln) amidotransferase subunit A (Q477H7; by sequence model)
- Cupriavidus taiwanensis (strain DSM 17343 / BCRC 17206 / CCUG 44338 / CIP 107171 / LMG 19424 / R1) (Ralstonia taiwanensis (strain LMG 19424)): gatA, Aspartyl/glutamyl-tRNA(Asn/Gln) amidotransferase subunit A (B2AG25; by sequence model); pyrG, CTP synthase (B3R496; by sequence model)
- Cutibacterium acnes (strain DSM 16379 / KPA171202) (Propionibacterium acnes): purQ, Phosphoribosylformylglycinamidine synthase subunit PurQ (Q6A6B0; by sequence model); pyrG, CTP synthase (Q6A7X4; by sequence model); hisH, Imidazole glycerol phosphate synthase subunit HisH (Q6A8L2; by sequence model); gatA, Aspartyl/glutamyl-tRNA(Asn/Gln) amidotransferase subunit A (Q6A8P5; by sequence model); pdxT, Pyridoxal 5'-phosphate synthase subunit PdxT (Q6A947; by sequence model)
- Cyanidioschyzon merolae (strain NIES-3377 / 10D) (Unicellular red alga): hisH, Imidazole glycerol phosphate synthase subunit hisH (Q85FY4; by sequence model)
- Cyanidium caldarium (Red alga): carA, Carbamoyl phosphate synthase small chain (O19886; by sequence model); hisH, Imidazole glycerol phosphate synthase subunit hisH (Q9TLQ8)
- Cyanophora paradoxa: hisH, Imidazole glycerol phosphate synthase subunit hisH (P48262)
- Cyanothece sp. (strain PCC 7425 / ATCC 29141): pyrG, CTP synthase (B8HNM9; by sequence model); hisH, Imidazole glycerol phosphate synthase subunit HisH (B8HUR1; by sequence model); gatA, Aspartyl/glutamyl-tRNA(Asn/Gln) amidotransferase subunit A (B8HY89; by sequence model)
- Cytophaga hutchinsonii (strain ATCC 33406 / DSM 1761 / CIP 103989 / NBRC 15051 / NCIMB 9469 / D465): pyrG, CTP synthase (Q11S24; by sequence model); glsA, Glutaminase (Q11UA6; by sequence model)
- Danio rerio (Zebrafish) (Brachydanio rerio): qrsl1, Glutamyl-tRNA(Gln) amidotransferase subunit A, mitochondrial (F1QAJ4; by sequence model); ctps1, CTP synthase 1 (Q6PEI7; physiological direction left-to-right; by similarity)
- Debaryomyces hansenii (strain ATCC 36239 / CBS 767 / BCRC 21394 / JCM 1990 / NBRC 0083 / IGC 2968) (Yeast) (Torulaspora hansenii): CPA1, Carbamoyl phosphate synthase arginine-specific small chain (Q6BJG4; by similarity)
- Dechloromonas aromatica (strain RCB): hisH, Imidazole glycerol phosphate synthase subunit HisH (Q47AM1; by sequence model); pyrG, CTP synthase (Q47DH9; by sequence model); gatA, Aspartyl/glutamyl-tRNA(Asn/Gln) amidotransferase subunit A (Q47JV4; by sequence model)
- Dehalococcoides mccartyi (strain ATCC BAA-2100 / JCM 16839 / KCTC 5957 / BAV1): pyrG, CTP synthase (A5FPS8; by sequence model); gatA, Aspartyl/glutamyl-tRNA(Asn/Gln) amidotransferase subunit A (A5FQ07; by sequence model); pdxT, Pyridoxal 5'-phosphate synthase subunit PdxT (A5FRL6; by sequence model)
- Dehalococcoides mccartyi (strain ATCC BAA-2266 / KCTC 15142 / 195) (Dehalococcoides ethenogenes (strain 195)): pyrG, CTP synthase (Q3Z6N1; by sequence model); gatA, Aspartyl/glutamyl-tRNA(Asn/Gln) amidotransferase subunit A (Q3Z6V3; by sequence model); hisH, Imidazole glycerol phosphate synthase subunit HisH (Q3Z7F2; by sequence model); pdxT, Pyridoxal 5'-phosphate synthase subunit PdxT (Q3Z8V9; by sequence model); purQ, Phosphoribosylformylglycinamidine synthase subunit PurQ (Q3Z9H5; by sequence model)
- Dehalococcoides mccartyi (strain CBDB1): pdxT, Pyridoxal 5'-phosphate synthase subunit PdxT (Q3ZX06; by sequence model); hisH, Imidazole glycerol phosphate synthase subunit HisH (Q3ZY50; by sequence model); gatA, Aspartyl/glutamyl-tRNA(Asn/Gln) amidotransferase subunit A (Q3ZYM5; by sequence model); pyrG, CTP synthase (Q3ZYU1; by sequence model)
- Deinococcus deserti (strain DSM 17065 / CIP 109153 / LMG 22923 / VCD115): pyrG, CTP synthase (C1CWM4; by sequence model); gatA, Aspartyl/glutamyl-tRNA(Asn/Gln) amidotransferase subunit A (C1D1L2; by sequence model)
- Deinococcus geothermalis (strain DSM 11300 / CIP 105573 / AG-3a): carA, Carbamoyl phosphate synthase small chain (Q1IWN0; by sequence model); pdxT, Pyridoxal 5'-phosphate synthase subunit PdxT (Q1IZC9; by sequence model); pyrG, CTP synthase (Q1J055; by sequence model); gatA, Aspartyl/glutamyl-tRNA(Asn/Gln) amidotransferase subunit A (Q1J0C2; by sequence model); purQ, Phosphoribosylformylglycinamidine synthase subunit PurQ (Q1J2B6; by sequence model)
- Deinococcus radiodurans (strain ATCC 13939 / DSM 20539 / JCM 16871 / CCUG 27074 / LMG 4051 / NBRC 15346 / NCIMB 9279 / VKM B-1422 / R1): gatA, Aspartyl/glutamyl-tRNA(Asn/Gln) amidotransferase subunit A (Q9RTA9; by sequence model); pyrG, CTP synthase (Q9RU23; by sequence model); pdxT, Pyridoxal 5'-phosphate synthase subunit PdxT (Q9RUL8; by sequence model); carA, Carbamoyl phosphate synthase small chain (Q9RWI4; by sequence model); hisH, Imidazole glycerol phosphate synthase subunit HisH (Q9RX89); purQ, Phosphoribosylformylglycinamidine synthase subunit PurQ (Q9RXT3; by sequence model)
- Delftia acidovorans (Pseudomonas acidovorans) (Comamonas acidovorans): ansB, Glutaminase-asparaginase (P83712)
- Delftia acidovorans (strain DSM 14801 / SPH-1): pyrG, CTP synthase (A9BN39; by sequence model)
- Desulfatibacillum aliphaticivorans: gatA, Aspartyl/glutamyl-tRNA(Asn/Gln) amidotransferase subunit A (B8FCK9; by sequence model)
- Desulfitobacterium hafniense (strain DSM 10664 / DCB-2): hisH, Imidazole glycerol phosphate synthase subunit HisH (B8FP22; by sequence model); pdxT, Pyridoxal 5'-phosphate synthase subunit PdxT (B8FZR4; by sequence model)
- Desulfitobacterium hafniense (strain Y51): pyrG, CTP synthase (Q24MK9; by sequence model); pdxT, Pyridoxal 5'-phosphate synthase subunit PdxT (Q24PK8; by sequence model); hisH, Imidazole glycerol phosphate synthase subunit HisH (Q24QJ3; by sequence model)
- Desulforamulus reducens (strain ATCC BAA-1160 / DSM 100696 / MI-1) (Desulfotomaculum reducens): pdxT, Pyridoxal 5'-phosphate synthase subunit PdxT (A4J0G0; by sequence model); gatA, Aspartyl/glutamyl-tRNA(Asn/Gln) amidotransferase subunit A (A4J6Z8; by sequence model)
- Desulforapulum autotrophicum (strain ATCC 43914 / DSM 3382 / VKM B-1955 / HRM2) (Desulfobacterium autotrophicum): gatA, Aspartyl/glutamyl-tRNA(Asn/Gln) amidotransferase subunit A (C0QKZ5; by sequence model)
- Desulforudis audaxviator (strain MP104C): pdxT, Pyridoxal 5'-phosphate synthase subunit PdxT (B1I158; by sequence model); gatA, Aspartyl/glutamyl-tRNA(Asn/Gln) amidotransferase subunit A (B1I3K2; by sequence model)
- Desulfosudis oleivorans (strain DSM 6200 / JCM 39069 / Hxd3) (Desulfococcus oleovorans): gatA, Aspartyl/glutamyl-tRNA(Asn/Gln) amidotransferase subunit A (A8ZSP8; by sequence model)
- Desulfotalea psychrophila (strain LSv54 / DSM 12343): pyrG, CTP synthase (Q6AQ78; by sequence model); gatA, Aspartyl/glutamyl-tRNA(Asn/Gln) amidotransferase subunit A (Q6AQK1; by sequence model)
- Desulfovibrio desulfuricans (strain ATCC 27774 / DSM 6949 / MB): pyrG, CTP synthase (B8IZF5; by sequence model); carA, Carbamoyl phosphate synthase small chain (B8IZS6; by sequence model); glsA, Glutaminase (B8J1X3; by sequence model); hisH, Imidazole glycerol phosphate synthase subunit HisH (B8J215; by sequence model); gatA, Aspartyl/glutamyl-tRNA(Asn/Gln) amidotransferase subunit A (B8J405; by sequence model)
- Dichelobacter nodosus (strain VCS1703A): pyrG, CTP synthase (A5EW22; by sequence model); gatA, Aspartyl/glutamyl-tRNA(Asn/Gln) amidotransferase subunit A (A5EY31; by sequence model)
- Dictyoglomus thermophilum (strain ATCC 35947 / DSM 3960 / H-6-12): pdxT, Pyridoxal 5'-phosphate synthase subunit PdxT (B5YF84; by sequence model)
- Dictyoglomus turgidum (strain DSM 6724 / Z-1310): pdxT, Pyridoxal 5'-phosphate synthase subunit PdxT (B8E120; by sequence model)
- Dictyostelium discoideum (Social amoeba): pyr1-3, Multifunctional protein pyr1-3 (P20054; by similarity); pdx2, Probable pyridoxal 5'-phosphate synthase subunit pdx2 (Q54J48); gatA, Glutamyl-tRNA(Gln) amidotransferase subunit A, mitochondrial (Q54L63; by sequence model)
- Dinoroseobacter shibae (strain DSM 16493 / NCIMB 14021 / DFL 12): pyrG, CTP synthase (A8LIN6; by sequence model); gatA, Aspartyl/glutamyl-tRNA(Asn/Gln) amidotransferase subunit A (A8LJ23; by sequence model)
- Drosophila melanogaster (Fruit fly): r, Multifunctional protein r (P05990; by similarity); GatA, Glutamyl-tRNA(Gln) amidotransferase subunit A, mitochondrial (Q9VE09; by sequence model)
- Drosophila pseudoobscura pseudoobscura (Fruit fly): GatA, Glutamyl-tRNA(Gln) amidotransferase subunit A, mitochondrial (Q29BT3; by sequence model)
- Ectopseudomonas mendocina (strain ymp) (Pseudomonas mendocina): glsA, Glutaminase (A4XNJ7; by sequence model); gatA, Aspartyl/glutamyl-tRNA(Asn/Gln) amidotransferase subunit A (A4XQK6; by sequence model); pyrG, CTP synthase (A4XWS3; by sequence model)
- Edwardsiella ictaluri (strain 93-146): pyrG, CTP synthase (C5B8X3; by sequence model)
- Ehrlichia canis (strain Jake): gatA, Aspartyl/glutamyl-tRNA(Asn/Gln) amidotransferase subunit A (Q3YSB0; by sequence model); pyrG, CTP synthase (Q3YSZ0; by sequence model)
- Ehrlichia chaffeensis (strain ATCC CRL-10679 / Arkansas): gatA, Aspartyl/glutamyl-tRNA(Asn/Gln) amidotransferase subunit A (Q2GGC5; by sequence model); pyrG, CTP synthase (Q2GHT7; by sequence model)
- Ehrlichia ruminantium (strain Gardel): pyrG, CTP synthase (Q5FFC3; by sequence model); gatA, Aspartyl/glutamyl-tRNA(Asn/Gln) amidotransferase subunit A (Q5FHN7; by sequence model)
- Ehrlichia ruminantium (strain Welgevonden): gatA, Aspartyl/glutamyl-tRNA(Asn/Gln) amidotransferase subunit A (Q5HBG3; by sequence model); pyrG, CTP synthase (Q5HC60; by sequence model)
- Ehrlichia sennetsu (strain ATCC VR-367 / Miyayama) (Neorickettsia sennetsu): pyrG, CTP synthase (Q2GCQ2; by sequence model); gatA, Aspartyl/glutamyl-tRNA(Asn/Gln) amidotransferase subunit A (Q2GEE7; by sequence model)
- Endomicrobium trichonymphae: gatA, Aspartyl/glutamyl-tRNA(Asn/Gln) amidotransferase subunit A (B1GZD3; by sequence model)
- Enterobacter sp. (strain 638): glsA, Glutaminase (A4WAF3; by sequence model); pyrG, CTP synthase (A4WDW8; by sequence model)
- Enterococcus faecalis (strain ATCC 700802 / V583): purQ, Phosphoribosylformylglycinamidine synthase subunit PurQ (Q833Y8; by sequence model); pyrG, CTP synthase (Q836G5; by sequence model); gatA, Aspartyl/glutamyl-tRNA(Asn/Gln) amidotransferase subunit A (Q837V3; by sequence model)
- Eremothecium gossypii (strain ATCC 10895 / CBS 109.51 / FGSC 9923 / NRRL Y-1056) (Yeast) (Ashbya gossypii): CPA1, Carbamoyl phosphate synthase arginine-specific small chain (Q752N9; by similarity); HER2, Glutamyl-tRNA(Gln) amidotransferase subunit A, mitochondrial (Q75D84; by sequence model)
- Erwinia tasmaniensis (strain DSM 17950 / CFBP 7177 / CIP 109463 / NCPPB 4357 / Et1/99): pyrG, CTP synthase (B2VFY9; by sequence model)
- Erythrobacter litoralis (strain HTCC2594): pyrG, CTP synthase (Q2NAA7; by sequence model)
- Escherichia coli (strain 55989 / EAEC): pyrG, CTP synthase (B7LEK0; by sequence model)
- Escherichia coli (strain ATCC 8739 / DSM 1576 / NBRC 3972 / NCIMB 8545 / WDCM 00012 / Crooks): pyrG, CTP synthase (B1IU61; by sequence model)
- Escherichia coli (strain K12 / DH10B): pyrG, CTP synthase (B1XDJ0; by sequence model)
- Escherichia coli (strain K12 / MC4100 / BW2952): pyrG, CTP synthase (C4ZZT3; by sequence model)
- Escherichia coli (strain SE11): pyrG, CTP synthase (B6I6H6; by sequence model)
- Escherichia coli (strain SMS-3-5 / SECEC): pyrG, CTP synthase (B1LQB3; by sequence model)
- Escherichia coli (strain UTI89 / UPEC): pyrG, CTP synthase (Q1R7R3; by sequence model)
- Escherichia coli O127:H6 (strain E2348/69 / EPEC): pyrG, CTP synthase (B7UHJ6; by sequence model)
- Escherichia coli O139:H28 (strain E24377A / ETEC): pyrG, CTP synthase (A7ZQM3; by sequence model)
- Escherichia coli O157:H7: carA, Carbamoyl phosphate synthase small chain (P0A6F2; by sequence model); glsA2, Glutaminase 2 (P0A6W2; by sequence model); pyrG, CTP synthase (P0A7E7; by sequence model); hisH, Imidazole glycerol phosphate synthase subunit HisH (P58237); glsA1, Glutaminase 1 (Q8XD23; by sequence model)
- Escherichia coli O157:H7 (strain EC4115 / EHEC): pyrG, CTP synthase (B5Z3E4; by sequence model)
- Escherichia coli O17:K52:H18 (strain UMN026 / ExPEC): pyrG, CTP synthase (B7N716; by sequence model)
- Escherichia coli O1:K1 / APEC: pyrG, CTP synthase (A1AEW8; by sequence model)
- Escherichia coli O45:K1 (strain S88 / ExPEC): pyrG, CTP synthase (B7MLA1; by sequence model)
- Escherichia coli O6:H1 (strain CFT073 / ATCC 700928 / UPEC): glsA2, Glutaminase 2 (P0A6W1; by sequence model); pyrG, CTP synthase (P0A7E6; by sequence model); hisH, Imidazole glycerol phosphate synthase subunit HisH (P60596); glsA1, Glutaminase 1 (Q8FK76; by sequence model); carA, Carbamoyl phosphate synthase small chain (Q8FLB1; by sequence model)
- Escherichia coli O6:K15:H31 (strain 536 / UPEC): pyrG, CTP synthase (Q0TE79; by sequence model)
- Escherichia coli O7:K1 (strain IAI39 / ExPEC): pyrG, CTP synthase (B7NV70; by sequence model)
- Escherichia coli O8 (strain IAI1): pyrG, CTP synthase (B7LXJ6; by sequence model)
- Escherichia coli O81 (strain ED1a): glsA, Glutaminase (B7MQK2; by sequence model); pyrG, CTP synthase (B7MZ76; by sequence model)
- Escherichia coli O9:H4 (strain HS): pyrG, CTP synthase (A8A3R5; by sequence model)
- Escherichia fergusonii (strain ATCC 35469 / DSM 13698 / CCUG 18766 / IAM 14443 / JCM 21226 / LMG 7866 / NBRC 102419 / NCTC 12128 / CDC 0568-73): pyrG, CTP synthase (B7LWP4; by sequence model)
- Exiguobacterium artemiae (strain DSM 17290 / CCUG 55495 / CIP 109462 / JCM 13490 / 255-15) (Exiguobacterium sibiricum): pdxT, Pyridoxal 5'-phosphate synthase subunit PdxT (B1YGC2; by sequence model); purQ, Phosphoribosylformylglycinamidine synthase subunit PurQ (B1YJ04; by sequence model); hisH, Imidazole glycerol phosphate synthase subunit HisH (B1YL11; by sequence model); gatA, Aspartyl/glutamyl-tRNA(Asn/Gln) amidotransferase subunit A (B1YM01; by sequence model)
- Exiguobacterium sp. (strain ATCC BAA-1283 / AT1b): purQ, Phosphoribosylformylglycinamidine synthase subunit PurQ (C4L298; by sequence model); glsA, Glutaminase (C4L2C1; by sequence model); gatA, Aspartyl/glutamyl-tRNA(Asn/Gln) amidotransferase subunit A (C4L690; by sequence model)
- Fervidobacterium nodosum (strain ATCC 35602 / DSM 5306 / Rt17-B1): pdxT, Pyridoxal 5'-phosphate synthase subunit PdxT (A7HNV0; by sequence model)
- Fibrobacter succinogenes (strain ATCC 19169 / S85): pyrG, CTP synthase (Q939R0; by sequence model)
- Flavobacterium johnsoniae (strain ATCC 17061 / DSM 2064 / JCM 8514 / BCRC 14874 / CCUG 350202 / NBRC 14942 / NCIMB 11054 / UW101) (Cytophaga johnsonae): pyrG, CTP synthase (A5FHA4; by sequence model)
- Flavobacterium psychrophilum (strain ATCC 49511 / DSM 21280 / CIP 103535 / JIP02/86): pyrG, CTP synthase (A6H0U1; by sequence model)
- Francisella philomiragia subsp. philomiragia (strain ATCC 25017 / CCUG 19701 / FSC 153 / O#319-036): gatA, Aspartyl/glutamyl-tRNA(Asn/Gln) amidotransferase subunit A (B0TWN0; by sequence model); pdxT, Pyridoxal 5'-phosphate synthase subunit PdxT (B0TZ16; by sequence model); pyrG, CTP synthase (B0U0L7; by sequence model)
- Francisella tularensis subsp. holarctica (strain FTNF002-00 / FTA): pyrG, CTP synthase (A7ND08; by sequence model); pdxT, Pyridoxal 5'-phosphate synthase subunit PdxT (A7NDQ2; by sequence model); gatA, Aspartyl/glutamyl-tRNA(Asn/Gln) amidotransferase subunit A (A7NEM1; by sequence model)
- Francisella tularensis subsp. holarctica (strain LVS): gatA, Aspartyl/glutamyl-tRNA(Asn/Gln) amidotransferase subunit A (Q2A1D8; by sequence model); pdxT, Pyridoxal 5'-phosphate synthase subunit PdxT (Q2A261; by sequence model); pyrG, CTP synthase (Q2A2S0; by sequence model)
- Francisella tularensis subsp. holarctica (strain OSU18): gatA, Aspartyl/glutamyl-tRNA(Asn/Gln) amidotransferase subunit A (Q0BK40; by sequence model); pdxT, Pyridoxal 5'-phosphate synthase subunit PdxT (Q0BKT3; by sequence model); pyrG, CTP synthase (Q0BLA3; by sequence model)
- Francisella tularensis subsp. mediasiatica (strain FSC147): pdxT, Pyridoxal 5'-phosphate synthase subunit PdxT (B2SDL4; by sequence model); gatA, Aspartyl/glutamyl-tRNA(Asn/Gln) amidotransferase subunit A (B2SEM6; by sequence model); pyrG, CTP synthase (B2SFK1; by sequence model)
- Francisella tularensis subsp. novicida (strain ATCC 15482 / CCUG 33449 / U112): pyrG, CTP synthase (A0Q4L3; by sequence model); pdxT, Pyridoxal 5'-phosphate synthase subunit PdxT (A0Q5I2; by sequence model); gatA, Aspartyl/glutamyl-tRNA(Asn/Gln) amidotransferase subunit A (A0Q8I2; by sequence model)
- Francisella tularensis subsp. tularensis (strain FSC 198): pdxT, Pyridoxal 5'-phosphate synthase subunit PdxT (Q14IU7; by sequence model); pyrG, CTP synthase (Q14J73; by sequence model); gatA, Aspartyl/glutamyl-tRNA(Asn/Gln) amidotransferase subunit A (Q14K49; by sequence model)
- Francisella tularensis subsp. tularensis (strain SCHU S4 / Schu 4): pdxT, Pyridoxal 5'-phosphate synthase subunit PdxT (Q5NHE5; by sequence model); pyrG, CTP synthase (Q5NHS1; by sequence model); gatA, Aspartyl/glutamyl-tRNA(Asn/Gln) amidotransferase subunit A (Q5NIP6; by sequence model)
- Francisella tularensis subsp. tularensis (strain WY96-3418): gatA, Aspartyl/glutamyl-tRNA(Asn/Gln) amidotransferase subunit A (A4IVY3; by sequence model); pdxT, Pyridoxal 5'-phosphate synthase subunit PdxT (A4IZB4; by sequence model); pyrG, CTP synthase (A4IZP3; by sequence model)
- Frankia alni (strain DSM 45986 / CECT 9034 / ACN14a): pdxT, Pyridoxal 5'-phosphate synthase subunit PdxT (Q0RNV0; by sequence model)
- Frankia casuarinae (strain DSM 45818 / CECT 9043 / HFP020203 / CcI3): purQ, Phosphoribosylformylglycinamidine synthase subunit PurQ (Q2J4N0; by sequence model); gatA, Aspartyl/glutamyl-tRNA(Asn/Gln) amidotransferase subunit A (Q2J6U6; by sequence model); pyrG, CTP synthase (Q2J878; by sequence model); pdxT, Pyridoxal 5'-phosphate synthase subunit PdxT (Q2JD98; by sequence model)
- Fusarium vanettenii (strain ATCC MYA-4622 / CBS 123669 / FGSC 9596 / NRRL 45880 / 77-13-4) (Fusarium solani subsp. pisi): NECHADRAFT_104567, Glutamyl-tRNA(Gln) amidotransferase subunit A, mitochondrial (C7YSE7; by sequence model)
- Fusobacterium nucleatum subsp. nucleatum (strain ATCC 25586 / DSM 15643 / BCRC 10681 / CIP 101130 / JCM 8532 / KCTC 2640 / LMG 13131 / VPI 4355): gatA, Aspartyl/glutamyl-tRNA(Asn/Gln) amidotransferase subunit A (Q8R679; by sequence model); glsA, Glutaminase (Q8RDV3; by sequence model); carA, Carbamoyl phosphate synthase small chain (Q8RG87; by sequence model)
- Gallus gallus (Chicken): CTPS2, CTP synthase 2 (Q5F3Z1; physiological direction left-to-right; by similarity); ASNS, Asparagine synthetase [glutamine-hydrolyzing] (Q5ZJU3; physiological direction left-to-right; by similarity)
- Geobacillus kaustophilus (strain HTA426): pyrG, CTP synthase (Q5KUG2; by sequence model); hisH, Imidazole glycerol phosphate synthase subunit HisH (Q5KVC8; by sequence model); glsA, Glutaminase (Q5KY26; by sequence model); gatA, Aspartyl/glutamyl-tRNA(Asn/Gln) amidotransferase subunit A (Q5L3B3; by sequence model); purQ, Phosphoribosylformylglycinamidine synthase subunit PurQ (Q5L3D3; by sequence model); pdxT, Pyridoxal 5'-phosphate synthase subunit PdxT (Q5L3Y1; by sequence model)
- Geobacillus sp. (strain WCH70): pdxT, Pyridoxal 5'-phosphate synthase subunit PdxT (C5D338; by sequence model); purQ, Phosphoribosylformylglycinamidine synthase subunit PurQ (C5D4H9; by sequence model); gatA, Aspartyl/glutamyl-tRNA(Asn/Gln) amidotransferase subunit A (C5D4K6; by sequence model); hisH, Imidazole glycerol phosphate synthase subunit HisH (C5D7P0; by sequence model)
- Geobacillus stearothermophilus (Bacillus stearothermophilus): carA, Carbamoyl phosphate synthase arginine-specific small chain (P54324; by sequence model); pdxT, Pyridoxal 5'-phosphate synthase subunit PdxT (P83813; by sequence model); gatA, Aspartyl/glutamyl-tRNA(Asn/Gln) amidotransferase subunit A (Q93LE2; by sequence model)
- Geobacillus thermodenitrificans (strain NG80-2): pdxT, Pyridoxal 5'-phosphate synthase subunit PdxT (A4IJ95; by sequence model); purQ, Phosphoribosylformylglycinamidine synthase subunit PurQ (A4IJX2; by sequence model); gatA, Aspartyl/glutamyl-tRNA(Asn/Gln) amidotransferase subunit A (A4IJZ2; by sequence model); glsA, Glutaminase (A4IPX2; by sequence model); hisH, Imidazole glycerol phosphate synthase subunit HisH (A4ISR4; by sequence model)
- Geobacter metallireducens (strain ATCC 53774 / DSM 7210 / GS-15): pyrG, CTP synthase (Q39W62; by sequence model); hisH, Imidazole glycerol phosphate synthase subunit HisH (Q39YP4; by sequence model); gatA, Aspartyl/glutamyl-tRNA(Asn/Gln) amidotransferase subunit A (Q39ZK0; by sequence model)
- Geobacter sp. (strain M21): gatA, Aspartyl/glutamyl-tRNA(Asn/Gln) amidotransferase subunit A (C6E6Z2; by sequence model)
- Geobacter sulfurreducens (strain ATCC 51573 / DSM 12127 / PCA): hisH, Imidazole glycerol phosphate synthase subunit HisH (P60599; by sequence model); gatA, Aspartyl/glutamyl-tRNA(Asn/Gln) amidotransferase subunit A (Q746Y7; by sequence model); pyrG, CTP synthase (Q74BY3; by sequence model)
- Geotalea daltonii (strain DSM 22248 / JCM 15807 / FRC-32) (Geobacter daltonii): gatA, Aspartyl/glutamyl-tRNA(Asn/Gln) amidotransferase subunit A (B9LZ18; by sequence model); pyrG, CTP synthase (B9M9Q5; by sequence model)
- Geotalea uraniireducens (strain Rf4) (Geobacter uraniireducens): pyrG, CTP synthase (A5G5T3; by sequence model); gatA, Aspartyl/glutamyl-tRNA(Asn/Gln) amidotransferase subunit A (A5G9J9; by sequence model)
- Gillisella ampelina (strain ATCC BAA-846 / DSM 112012 / S4) (Agrobacterium vitis): gatA, Aspartyl/glutamyl-tRNA(Asn/Gln) amidotransferase subunit A (B9JVJ1; by sequence model)
- Glaesserella parasuis serovar 5 (strain SH0165) (Haemophilus parasuis): pyrG, CTP synthase (B8F5Q9; by sequence model)
- Gloeobacter violaceus (strain ATCC 29082 / PCC 7421): gatA, Aspartyl/glutamyl-tRNA(Asn/Gln) amidotransferase subunit A (Q7NKF0; by sequence model); pyrG, CTP synthase (Q7NKF4; by sequence model); purQ, Phosphoribosylformylglycinamidine synthase subunit PurQ (Q7NL01; by sequence model); hisH, Imidazole glycerol phosphate synthase subunit HisH (Q7NNK4; by sequence model)
- Gloeothece citriformis (strain PCC 7424) (Cyanothece sp. (strain PCC 7424)): pyrG, CTP synthase (B7KF08; by sequence model); hisH, Imidazole glycerol phosphate synthase subunit HisH (B7KGN3; by sequence model); gatA, Aspartyl/glutamyl-tRNA(Asn/Gln) amidotransferase subunit A (B7KLL5; by sequence model)
- Gluconacetobacter diazotrophicus (strain ATCC 49037 / DSM 5601 / CCUG 37298 / CIP 103539 / LMG 7603 / PAl5): pyrG, CTP synthase (A9HJ81; by sequence model)
- Gluconobacter oxydans (strain 621H) (Gluconobacter suboxydans): gatA, Aspartyl/glutamyl-tRNA(Asn/Gln) amidotransferase subunit A (Q5FND3; by sequence model); purQ, Phosphoribosylformylglycinamidine synthase subunit PurQ (Q5FNL1; by sequence model); pyrG, CTP synthase (Q5FNN2; by sequence model); glsA, Glutaminase (Q5FP94; by sequence model); hisH, Imidazole glycerol phosphate synthase subunit HisH (Q5FTN5; by sequence model)
- Gracilaria tenuistipitata var. liui (Red alga): carA, Carbamoyl phosphate synthase small chain (Q6B940; by sequence model)
- Granulibacter bethesdensis (strain ATCC BAA-1260 / CGDNIH1): hisH, Imidazole glycerol phosphate synthase subunit HisH (Q0BPX1; by sequence model); gatA, Aspartyl/glutamyl-tRNA(Asn/Gln) amidotransferase subunit A (Q0BTK2; by sequence model); pyrG, CTP synthase (Q0BTX6; by sequence model)
- Haemophilus ducreyi (strain 35000HP / ATCC 700724): pdxT, Pyridoxal 5'-phosphate synthase subunit PdxT (Q7VL87; by sequence model); pyrG, CTP synthase (Q7VNV5; by sequence model); carA, Carbamoyl phosphate synthase small chain (Q7VP66; by sequence model)
- Haemophilus influenzae (strain 86-028NP): pdxT, Pyridoxal 5'-phosphate synthase subunit PdxT (Q4QJU4; by sequence model); pyrG, CTP synthase (Q4QLL2; by sequence model); hisH, Imidazole glycerol phosphate synthase subunit HisH (Q4QN71; by sequence model)
- Haemophilus influenzae (strain ATCC 51907 / DSM 11121 / KW20 / Rd): hisH, Imidazole glycerol phosphate synthase subunit HisH (P44340); pyrG, CTP synthase (P44341; by sequence model); pdxT, Pyridoxal 5'-phosphate synthase subunit PdxT (P45294; by sequence model)
- Haemophilus influenzae (strain PittEE): pdxT, Pyridoxal 5'-phosphate synthase subunit PdxT (A5UBN1; by sequence model); pyrG, CTP synthase (A5UD28; by sequence model)
- Haemophilus influenzae (strain PittGG): pdxT, Pyridoxal 5'-phosphate synthase subunit PdxT (A5UF87; by sequence model); pyrG, CTP synthase (A5UIK2; by sequence model)
- Hahella chejuensis (strain KCTC 2396): glsA, Glutaminase (Q2S6X2; by sequence model); gatA, Aspartyl/glutamyl-tRNA(Asn/Gln) amidotransferase subunit A (Q2SBG5; by sequence model); pyrG, CTP synthase (Q2SKX2; by sequence model)
- Halalkalibacterium halodurans (strain ATCC BAA-125 / DSM 18197 / FERM 7344 / JCM 9153 / C-125) (Bacillus halodurans): pyrG, CTP synthase (Q9K6D7; by sequence model); hisH, Imidazole glycerol phosphate synthase subunit HisH (Q9K6Z4); carA, Carbamoyl phosphate synthase arginine-specific small chain (Q9K8V6; by sequence model); glsA2, Glutaminase 2 (Q9K9D1; by sequence model); glsA1, Glutaminase 1 (Q9K9L8; by sequence model); pyrAA, Carbamoyl phosphate synthase pyrimidine-specific small chain (Q9K9V8; by sequence model); purQ, Phosphoribosylformylglycinamidine synthase subunit PurQ (Q9KF58; by sequence model); pdxT, Pyridoxal 5'-phosphate synthase subunit PdxT (Q9KGN5; by sequence model); gatA, Aspartyl/glutamyl-tRNA(Asn/Gln) amidotransferase subunit A (Q9Z9W9; by sequence model)
- Haloarcula hispanica (strain ATCC 33960 / DSM 4426 / JCM 8911 / NBRC 102182 / NCIMB 2187 / VKM B-1755): pyrG, CTP synthase (G0HV10; by sequence model)
- Haloarcula marismortui (strain ATCC 43049 / DSM 3752 / JCM 8966 / VKM B-1809) (Halobacterium marismortui): pyrG, CTP synthase (Q5UX57; by sequence model); hisH, Imidazole glycerol phosphate synthase subunit HisH (Q5UYV3); pdxT, Pyridoxal 5'-phosphate synthase subunit PdxT (Q5UZW7; by sequence model); gatA, Aspartyl/glutamyl-tRNA(Asn/Gln) amidotransferase subunit A (Q5V2G6; by sequence model)
- Halobacterium salinarum (strain ATCC 29341 / DSM 671 / R1): carA, Carbamoyl phosphate synthase small chain (B0R6F1; by sequence model); pyrG, CTP synthase (B0R6G2; by sequence model); pdxT, Pyridoxal 5'-phosphate synthase subunit PdxT (B0R879; by sequence model)
- Halobacterium salinarum (strain ATCC 700922 / JCM 11081 / NRC-1) (Halobacterium halobium): pdxT, Pyridoxal 5'-phosphate synthase subunit PdxT (Q9HMD2; by sequence model); hisH, Imidazole glycerol phosphate synthase subunit HisH (Q9HNI6; by sequence model); purQ, Phosphoribosylformylglycinamidine synthase subunit PurQ (Q9HNU2; by sequence model); pyrG, CTP synthase (Q9HP32; by sequence model); carA, Carbamoyl phosphate synthase small chain (Q9HP42; by sequence model); gatA, Aspartyl/glutamyl-tRNA(Asn/Gln) amidotransferase subunit A (Q9HR43; by sequence model)
- Halomonas eurihalina: carA, Carbamoyl phosphate synthase small chain (Q8RSS4; by sequence model)
- Haloquadratum walsbyi (strain DSM 16790 / HBSQ001): pyrG, CTP synthase (Q18FG3; by sequence model); purQ, Phosphoribosylformylglycinamidine synthase subunit PurQ (Q18FM4; by sequence model); pdxT, Pyridoxal 5'-phosphate synthase subunit PdxT (Q18KL6; by sequence model)
- Halorhodospira halophila (strain DSM 244 / SL1) (Ectothiorhodospira halophila (strain DSM 244 / SL1)): gatA, Aspartyl/glutamyl-tRNA(Asn/Gln) amidotransferase subunit A (A1WVR7; by sequence model); pyrG, CTP synthase (A1WWZ4; by sequence model)
- Halorubrum lacusprofundi (strain ATCC 49239 / DSM 5036 / JCM 8891 / ACAM 34): pdxT, Pyridoxal 5'-phosphate synthase subunit PdxT (B9LSC8; by sequence model)
- Halothermothrix orenii (strain H 168 / OCM 544 / DSM 9562): gatA, Aspartyl/glutamyl-tRNA(Asn/Gln) amidotransferase subunit A (B8D125; by sequence model)
- Hamiltonella defensa subsp. Acyrthosiphon pisum (strain 5AT): pyrG, CTP synthase (C4K4K0; by sequence model)
- Helicobacter acinonychis (strain Sheeba): carA, Carbamoyl phosphate synthase small chain (Q17VI1; by sequence model); gatA, Aspartyl/glutamyl-tRNA(Asn/Gln) amidotransferase subunit A (Q17WM2; by sequence model)
- Helicobacter hepaticus (strain ATCC 51449 / 3B1): purQ, Phosphoribosylformylglycinamidine synthase subunit PurQ (Q7VFQ4; by sequence model); pyrG, CTP synthase (Q7VGH1; by sequence model); carA, Carbamoyl phosphate synthase small chain (Q7VHS5; by sequence model); gatA, Aspartyl/glutamyl-tRNA(Asn/Gln) amidotransferase subunit A (Q7VIA7; by sequence model); hisH, Imidazole glycerol phosphate synthase subunit HisH (Q7VIW9; by sequence model)
- Helicobacter pylori (strain ATCC 700392 / 26695) (Campylobacter pylori): pyrG, CTP synthase (O25116; by sequence model); carA, Carbamoyl phosphate synthase small chain (O25835; by sequence model); gatA, Aspartyl/glutamyl-tRNA(Asn/Gln) amidotransferase subunit A (P56114; by sequence model)
- Helicobacter pylori (strain DSM 105292 / G27): gatA, Aspartyl/glutamyl-tRNA(Asn/Gln) amidotransferase subunit A (B5Z7J5; by sequence model)
- Helicobacter pylori (strain HPAG1): gatA, Aspartyl/glutamyl-tRNA(Asn/Gln) amidotransferase subunit A (Q1CT39; by sequence model); pyrG, CTP synthase (Q1CUG1; by sequence model)
